# Hereditary mixed polyposis syndrome
KEGG disease H01024
Category: Digestive system disease

Hereditary mixed polyposis syndrome (HMPS) is a rare condition characterized by mixed hyperplastic, adenomatous and juvenile polyps and is associated with an increased risk of colorectal carcinoma. HMPS is linked to mutations in the BMPR1A gene.

[Genes]
BMPR1A (bone morphogenetic protein receptor type 1A)

[Pathways]
Hippo signaling pathway (hsa04390)
Cytokine-cytokine receptor interaction (hsa04060)
TGF-beta signaling pathway (hsa04350)

[Networks]
TGFB signaling (nt06507)

[Classification]
Human diseases in ICD-11 classification > 02 Neoplasms > Benign neoplasms, except of lymphoid, haematopoietic, central nervous system or related tissues > Benign neoplasms except of mesenchymal origin > 2E92  Benign neoplasm of digestive organs
Pathway-based classification of diseases > Signal transduction > nt06507  TGFB signaling

[Cross-references]
ICD-11: 2E92.40
MeSH: C563365 C566451
OMIM: 610069

[References]
O'Riordan JM et al. Hereditary mixed polyposis syndrome due to a BMPR1A mutation. Colorectal Dis 12:570-3 (2010) doi:10.1111/j.1463-1318.2009.01931.x
Cao X et al. Mapping of hereditary mixed polyposis syndrome (HMPS) to chromosome 10q23 by genomewide high-density single nucleotide polymorphism (SNP) scan and identification of BMPR1A loss of function. J Med Genet 43:e13 (2006) doi:10.1136/jmg.2005.034827
